Regulon: SAM regulon
Species: Bacillus cereus ATCC 14579
Database: RegPrecise 3
Biological process: Methionine biosynthesis
Effector: S-adenosylmethionine
Regulator family: RF00162
Regulog: SAM - Bacillales
Regulator type: RNA regulatory element
Size: 45 genes in 17 operons
Method: comparative genomics reconstruction; positions are relative to the first gene's start codon

Regulated operons:
Operon metF-metH
  Element: ACTCTTATTGAGAGC... at -181 (score 89.6)
  metF (BC4251): 5,10-methylenetetrahydrofolate reductase (EC 1.5.1.20) / Homolog of homocysteine-binding domain
  metH (BC4250): 5-methyltetrahydrofolate--homocysteine methyltransferase (EC 2.1.1.13)
Operon mtnW-mtnX-mtnB-mtnD
  Element: TCTTATCAAGAGCAG... at -169 (score 82.5)
  mtnW (BC4036): 2,3-diketo-5-methylthiopentyl-1-phosphate enolase
  mtnX (BC4037): 2-hydroxy-3-keto-5-methylthiopentenyl-1-phosphate phosphatase
  mtnB (BC4038): Methylthioribulose-1-phosphate dehydratase (EC 4.2.1.109)
  mtnD (BC4039): 1,2-dihydroxy-3-keto-5-methylthiopentene dioxygenase (EC 1.13.11.54)
Operon mtrB-mtrA-mtrC
  Element: TGTCTTATCAAGAGC... at -195 (score 87.6)
  mtrB (BC0768): Methythioribose ABC transport system, substrate-binding protein
  mtrA (BC0767): Methythioribose ABC transport system, ATP-binding protein
  mtrC (BC0766): Methythioribose ABC transport system, permease protein
Operon mtnK-mtnA
  Element: ACTCTTATCAAGAGC... at -232 (score 73.5)
  mtnK (BC4033): 5-methylthioribose kinase (EC 2.7.1.100)
  mtnA (BC4032): Methylthioribose-1-phosphate isomerase (EC 5.3.1.23)
Operon metT
  Element: TCTTATAAAGAGAGG... at -199 (score 80.2)
  metT (BC1434): Methionine transporter MetT
Operon oppA1
  Element: CATTGTATCAAGAGA... at -238 (score 85.9)
  oppA1 (BC0216): Oligopeptide ABC transporter, periplasmic oligopeptide-binding protein OppA (TC 3.A.1.5.1)
Operon metK
  Element: TCTCTTATCCCGAGC... at -292 (score 75.5)
  metK (BC4761): S-adenosylmethionine synthetase (EC 2.5.1.6)
Operon metN-metP-metQ-metQ
  Element: TCTCTTATCAAGAGA... at -419 (score 93)
  metN (BC4987): Methionine ABC transporter ATP-binding protein
  metP (BC4986): Methionine ABC transporter permease protein
  metQ (BC4985): Methionine ABC transporter substrate-binding protein
  metQ (BC4984): Methionine ABC transporter substrate-binding protein
Operon metN3-metP3-metQ3
  Element: TCTTATCCAGAGAGG... at -229 (score 90.4)
  metN3 (BC0346): Methionine ABC transporter ATP-binding protein
  metP3 (BC0347): Methionine ABC transporter permease protein
  metQ3 (BC0348): Methionine ABC transporter substrate-binding protein
Operon acy
  Element: ATTCTTATCACGAGA... at -191 (score 89.2)
  acy (BC3176): N-acyl-L-amino acid amidohydrolase (EC 3.5.1.14)
Operon metQ2-metN2-metP2
  Element: ACTCTTATCAAGAGT... at -202 (score 96.5)
  metQ2 (BC0198): Methionine ABC transporter substrate-binding protein
  metN2 (BC0197): Methionine ABC transporter ATP-binding protein
  metP2 (BC0196): Methionine ABC transporter permease protein
Operon cysH-sat-cysC-cysI-BC1425-cysG-sirB-sirC
  Element: GCTTATCAAGAGAAG... at -412 (score 95.5)
  cysH (BC1421): Phosphoadenylyl-sulfate reductase [thioredoxin] (EC 1.8.4.8) / Adenylyl-sulfate reductase [thioredoxin] (EC 1.8.4.10)
  sat (BC1422): Sulfate adenylyltransferase, dissimilatory-type (EC 2.7.7.4)
  cysC (BC1423): Adenylylsulfate kinase (EC 2.7.1.25)
  cysI (BC1424): Ferredoxin--sulfite reductase, bacillial type (EC 1.8.7.1)
  BC1425: hypothetical protein
  cysG (BC1426): Uroporphyrinogen-III methyltransferase (EC 2.1.1.107)
  sirB (BC1427): Sirohydrochlorin ferrochelatase (EC 4.99.1.4)
  sirC (BC1428): Siroheme synthase / Precorrin-2 oxidase (EC 1.3.1.76)
Operon metY3-metA-hom
  Element: AGTCTTATCAAGAAA... at -231 (score 90.2)
  metY3 (BC5406): O-acetylhomoserine sulfhydrylase (EC 2.5.1.49) / O-succinylhomoserine sulfhydrylase (EC 2.5.1.48)
  metA (BC5405): Homoserine O-succinyltransferase (EC 2.3.1.46)
  hom (BC5404): Homoserine dehydrogenase (EC 1.1.1.3)
Operon metI-metC
  Element: TCTTATCTAGAGAGG... at -204 (score 94.5)
  metI (BC4253): Cystathionine gamma-synthase (EC 2.5.1.48)
  metC (BC4254): Cystathionine beta-lyase (EC 4.4.1.8)
Operon BC0395
  Element: TTCTTTATCAAGAGA... at -199 (score 87.9)
  BC0395: Putative formamidase
Operon mtsA
  Element: ACTTATCCAGAGAGG... at -255 (score 78.5)
  mtsA (BC2624): Substrate-specific component MtsA of methionine-regulated ECF transporter
Operon oppB-oppC-oppD-oppF-oppA
  Element: ACTTATCCAGAGAGG... at -241 (score 88.3)
  oppB (BC0207): Oligopeptide transport system permease protein OppB (TC 3.A.1.5.1)
  oppC (BC0208): Oligopeptide transport system permease protein OppC (TC 3.A.1.5.1)
  oppD (BC0209): Oligopeptide transport ATP-binding protein OppD (TC 3.A.1.5.1)
  oppF (BC0210): Oligopeptide transport ATP-binding protein OppF (TC 3.A.1.5.1)
  oppA (BC0211): Oligopeptide ABC transporter, periplasmic oligopeptide-binding protein OppA (TC 3.A.1.5.1)
